Smad3 (MGI:MGI:1201674)
GO-CAM causal activity model. Organism: Mus musculus.

Annotated activities:
- Smad3 has DNA-binding transcription factor activity [PMID 12943993]
- Smad3 has chromatin binding [PMID 16619037]
- Smad3 has collagen binding; input Col5a2 [PMID 14559231]
- Smad3 has collagen binding; input Col1a2 [PMID 14559231]
- Smad3 has collagen binding; input Col3a1 [PMID 14559231]
- Smad3 has double-stranded DNA binding [PMID 15282343]
- Smad3 has identical protein binding; input Smad3 [PMID 21724602]
- Smad3 acts causally upstream of or within gastrulation [PMID 15183723]
- Smad3 acts causally upstream of or within regulation of striated muscle tissue development [PMID 11711431]
- Smad3 acts causally upstream of or within transforming growth factor beta receptor signaling pathway [PMID 15239668]
- Smad3 acts causally upstream of or within developmental growth [PMID 15183723]
- Smad3 acts causally upstream of or within embryonic pattern specification [PMID 15183723]
- Smad3 acts causally upstream of or within liver development [PMID 15183723]
- Smad3 acts causally upstream of or within mesoderm formation [PMID 15084457]
- Smad3 acts causally upstream of or within endoderm development [PMID 15183723]
- Smad3 acts causally upstream of or within embryonic foregut morphogenesis [PMID 15183723]
- Smad3 acts causally upstream of or within heart looping [PMID 15183723]
- Smad3 acts causally upstream of or within regulation of binding [PMID 15282343]
- Smad3 acts causally upstream of or within SMAD protein signal transduction [PMID 23390484]
- Smad3 acts causally upstream of or within regulation of transforming growth factor beta receptor signaling pathway [PMID 11711431]
- Smad3 acts causally upstream of or within embryonic cranial skeleton morphogenesis [PMID 15183723]
- Smad3 acts causally upstream of or within pericardium development [PMID 15183723]
- Smad3 acts causally upstream of or within positive regulation of transcription by RNA polymerase II (input Acta2) [PMID 16824956]
- Smad3 acts causally upstream of or within regulation of epithelial cell proliferation [PMID 12845704]
- Smad3 acts causally upstream of or within lens fiber cell differentiation (results in acquisition of features of crystallin accumulating cell) [PMID 17215516]
- Smad3 acts causally upstream of or within positive regulation of transcription by RNA polymerase II (input MGI:3616404) [PMID 17159989]
- Smad3 acts causally upstream of or within paraxial mesoderm morphogenesis [PMID 15084457]
- Smad3 acts causally upstream of or within negative regulation of transcription by RNA polymerase II [PMID 9702197]
- Smad3 acts causally upstream of or within osteoblast development [PMID 15150273]
- Smad3 acts causally upstream of or within positive regulation of DNA-templated transcription [PMID 15282343]
- Smad3 acts causally upstream of or within immune system development [PMID 15183723]
- Smad3 acts causally upstream of or within negative regulation of osteoblast differentiation [PMID 15150273]
- Smad3 acts causally upstream of or within thyroid gland development [PMID 15183723]
- Smad3 acts causally upstream of or within in utero embryonic development [PMID 15183723]
- Smad3 acts causally upstream of or within positive regulation of transcription by RNA polymerase II [PMID 23390484]
- Smad3 acts causally upstream of or within somitogenesis [PMID 15183723]
- Smad3 acts causally upstream of or within skeletal system development [PMID 15183723]
- Smad3 has protein binding; input Men1 [PMID 15150273]
- Smad3 has protein binding; input Myod1 [PMID 11711431]
- Smad3 has protein binding; input Sptbn1 [PMID 12543979]
- Smad3 has protein binding; input Prdm16; occurs in embryo [PMID 17467076]
- Smad3 has protein binding [PMID 16619037]
- Smad3 has protein binding; input Ddx5 [PMID 15464984]
- Smad3 has protein binding; input Runx2 [PMID 15990875]
- Smad3 has protein binding; input Pbx1 [PMID 14764653]
- Smad3 has protein binding; input Hdac5 [PMID 15990875]
- Smad3 has protein binding; input Pknox1 [PMID 14764653]
- Smad3 has protein binding; input Purb [PMID 15282343]
- Smad3 has protein binding; input Smad4 [PMID 21724602]
- Smad3 has protein binding; input Axin1 [PMID 16601693]
- Smad3 has protein binding; input Hdac4 [PMID 15990875]
- Smad3 has protein binding; input Skor2 [PMID 21937600]
- Smad3 has protein binding; input Pura [PMID 15282343]
Other statements:
- Smad3 (located in nucleus) [PMID 15282343]
- Smad3 (located in plasma membrane) [PMID 12543979]